fluazinam
Mus musculus, Comparative Toxicogenomics Database, MeSH C075780

Effects on cell and tissue processes:
- fluazinam inhibits the reaction [[Dexamethasone co-treated with 1-Methyl-3-isobutylxanthine co-treated with INS protein] results in increased fat cell differentiation], in 3T3-L1 Cells (PMID 32473317)
